Organism: Mammalia
Source: CORUM
Cell line: COS-7 cells
Purification: coimmunoprecipitation
Reference: PMID 14752510

Subunits (3):
- HSPA1B: Heat shock 70 kDa protein 1B
- DNAJA2: DnaJ homolog subfamily A member 2 
- BAX: Uncharacterized protein

Complex: BAX-DNAJA2-HSPA1B complex
Experiments indicate that CHOP-induced apoptosis is mediated by translocation of Bax from the cytosol to the mitochondria, and HSP70/DNAJA1 or DNAJA2 chaperone pair prevents apoptosis by interacting with Bax and preventing translocation to the mitochondria.
Functions: negative regulation of apoptotic process
